Formimidoyltransferase-cyclodeaminase (FTCD, UniProt O95954)

Organism: Homo sapiens
Cofactors: Pyridoxal 5'-phosphate
EC: 2.1.2.5; 4.3.1.4
Copies in the complex: 8

Function
Folate-dependent enzyme, that displays both transferase and deaminase activity. Serves to channel one-carbon units from formiminoglutamate to the folate pool. Binds and promotes bundling of vimentin filaments originating from the Golgi (By similarity).

Reactions catalysed
N5-Formyl-THF + L-Glutamic acid => Tetrahydrofolic acid + N-Formyl-L-glutamic acid
5-Formiminotetrahydrofolic acid <=> 5,10-Methenyltetrahydrofolic acid + Ammonia
Tetrahydrofolic acid + Formiminoglutamic acid <=> 5-Formiminotetrahydrofolic acid + L-Glutamic acid